Organism: Homo sapiens
Source: CORUM
Cell line: brain
Purification: coimmunoprecipitation
Reference: PMID 10436028

Subunits (4):
- AP4B1 (adaptor related protein complex 4 subunit beta 1): AP-4 complex subunit beta-1
- AP4E1 (adaptor related protein complex 4 subunit epsilon 1): AP-4 complex subunit epsilon-1
- AP4M1 (adaptor related protein complex 4 subunit mu 1): AP-4 complex subunit mu-1
- AP4S1 (adaptor related protein complex 4 subunit sigma 1): AP-4 complex subunit sigma-1

Complex: AP4 adaptor complex
Adaptor protein complexes (APs) function as vesicle coat components in different membrane traffic pathways.
Functions: protein binding; Golgi apparatus; protein targeting; intracellular protein transport; post-Golgi vesicle-mediated transport; endocytosis; protein transport; vesicle-mediated transport; transport vesicle
